Pathway figure: Scheme depicting the main upstream and downstream regulators of mTORC1 signaling pathway
Paper: mTORC1 Overactivation as a Key Aging Factor in the Progression to Type 2 Diabetes Mellitus. Carlos Guillén, et al. Front Endocrinol (Lausanne). 2018;9:621. PMC6198057, F1
Text mining of the figure suggests these Homo sapiens genes: TSC2, TSC1, SIRT1, AR, RHEB, BCL2, GIP

Caption: Scheme depicting the main upstream and downstream regulators of mTORC1 signaling pathway. The possible agents that affect aging process are in green boxes. eNAMPT, extracellular nicotinamide phosphoribosyltransferase; NMNAT, Nicotinamide mononucleotide adenylyltransferase; 4-PBA, 4-phenylbutyric acid; TUDCA, Tauroursodeoxycholic acid; CHOP, CCAAT-enhancer-binding protein homologous protein.
